MNXR195462: 2-hydroxy-3-oxopropionate reductase

Reaction: NADH + (2R)-tartronate semialdehyde + H(+) = (R)-glycerate + NAD(+)
Mass and charge balanced.
EC numbers: 1.1.1.60 (2-hydroxy-3-oxopropionate reductase)

The same reaction in each source database:
- MetaCyc RXN0-5289: D-glycerate + NAD+ <=> (2R)-tartronate semialdehyde + NADH + H+
